CTP biosynthesis via de novo pathway in Staphylococcus aureus (strain MSSA476)

Class: Pyrimidine metabolism

Sub-pathway: UDP from UMP (UMPK route)
Step 1 of 1: Uridylate kinase, gene pyrH (SAS1192), UniProt Q6G9V5, EC 2.7.4.22
  UMP + ATP = UDP + ADP [RHEA:24400]
  Regulation: Allosterically activated by GTP. Inhibited by UTP.
  Location: Cytoplasm
  Evidence for the pathway: by sequence model

Sub-pathway: CTP from UDP
Step 2 of 2: CTP synthase, gene pyrG (SAS2030), UniProt Q6G7I3, EC 6.3.4.2
  UTP + L-glutamine + ATP + H2O = CTP + L-glutamate + ADP + phosphate + 2 H(+) [RHEA:26426]
  L-glutamine + H2O = L-glutamate + NH4(+) [RHEA:15889]
  UTP + NH4(+) + ATP = CTP + ADP + phosphate + 2 H(+) [RHEA:16597]
  Regulation: Allosterically activated by GTP, when glutamine is the substrate; GTP has no effect on the reaction when ammonia is the substrate. The allosteric effector GTP functions by stabilizing the protein conformation that binds the tetrahedral intermediate(s) formed during glutamine hydrolysis. Inhibited by the product CTP, via allosteric rather than competitive inhibition.
  Evidence for the pathway: by sequence model
